Selegiline
organism not stated, Comparative Toxicogenomics Database, MeSH D012642

Selegiline results in decreased activity of protein:
- MAOB (PMID 10927030)

Interactions in context:
- [Selegiline results in increased expression of TXN] which results in increased expression of BCL2 (PMID 16099847)
- [[Selegiline results in increased expression of TXN] which results in increased expression of BCL2] which results in decreased susceptibility to 1-Methyl-4-phenylpyridinium (PMID 16099847)
- Selegiline inhibits the reaction [linsidomine results in increased expression of CASP3 mRNA] (PMID 16291239)
- [Selegiline results in decreased activity of MAOB protein] which results in decreased metabolism of 1-Methyl-4-phenyl-1,2,3,6-tetrahydropyridine (PMID 16099847)
- [[Selegiline results in decreased activity of MAOB protein] which results in decreased metabolism of 1-Methyl-4-phenyl-1,2,3,6-tetrahydropyridine] which results in decreased chemical synthesis of 1-Methyl-4-phenylpyridinium (PMID 16099847)
- [Selegiline results in increased expression of TXN] which results in increased expression of SOD2 (PMID 16099847)
- [[Selegiline results in increased expression of TXN] which results in increased expression of SOD2] which results in decreased susceptibility to 1-Methyl-4-phenylpyridinium (PMID 16099847)
- [Selegiline results in increased expression of TXN] which results in decreased susceptibility to 1-Methyl-4-phenylpyridinium (PMID 16099847)

Effects on cell and tissue processes:
- [Selegiline results in increased activity of CAT protein] which results in decreased response to oxidative stress, in Neurons (PMID 1686954)
